alpha-cyano-(3,4-dihydroxy)-N-benzylcinnamide
Mus musculus, Comparative Toxicogenomics Database, MeSH C095512

Alpha-cyano-(3,4-dihydroxy)-N-benzylcinnamide results in decreased activity of protein:
- Jak2 (PMID 12847270)
- Stat3 (PMID 21940958)

Alpha-cyano-(3,4-dihydroxy)-N-benzylcinnamide results in decreased phosphorylation of protein:
- Jak2 (PMID 31881177)
- Stat3 (PMID 20224768)

Alpha-cyano-(3,4-dihydroxy)-N-benzylcinnamide results in decreased expression of protein:
- Mmp13, Socs3 (PMID 31881177)

Alpha-cyano-(3,4-dihydroxy)-N-benzylcinnamide results in increased expression of mRNA:
- Arg1 (PMID 32044397)

Alpha-cyano-(3,4-dihydroxy)-N-benzylcinnamide results in increased expression of protein:
- Arg1 (PMID 32044397)

Alpha-cyano-(3,4-dihydroxy)-N-benzylcinnamide results in decreased expression of mRNA:
- Socs3 (PMID 32044397)

Interactions in context:
- alpha-cyano-(3,4-dihydroxy)-N-benzylcinnamide inhibits the reaction [TGFB1 protein results in increased expression of ACTA2 protein] (PMID 30658076)
- alpha-cyano-(3,4-dihydroxy)-N-benzylcinnamide affects the reaction [IL6 protein affects the reaction [Cocaine results in increased expression of ADCYAP1 mRNA]] (PMID 29673861)
- alpha-cyano-(3,4-dihydroxy)-N-benzylcinnamide inhibits the reaction [Cocaine results in increased expression of ADCYAP1 mRNA] (PMID 29673861)
- alpha-cyano-(3,4-dihydroxy)-N-benzylcinnamide affects the reaction [IL6 protein affects the reaction [Cocaine results in increased expression of ADCYAP1R1 mRNA]] (PMID 29673861)
- alpha-cyano-(3,4-dihydroxy)-N-benzylcinnamide inhibits the reaction [Cocaine results in increased expression of ADCYAP1R1 mRNA] (PMID 29673861)
- alpha-cyano-(3,4-dihydroxy)-N-benzylcinnamide inhibits the reaction [Phosphatidic Acids results in increased phosphorylation of AKT1 protein] (PMID 16354768)
- alpha-cyano-(3,4-dihydroxy)-N-benzylcinnamide inhibits the reaction [4,4'-bisphenol F results in decreased expression of ARG1 mRNA] (PMID 32044397)
- alpha-cyano-(3,4-dihydroxy)-N-benzylcinnamide inhibits the reaction [4,4'-bisphenol F results in decreased expression of ARG1 protein] (PMID 32044397)
- alpha-cyano-(3,4-dihydroxy)-N-benzylcinnamide affects the reaction [Cocaine results in increased expression of BAX protein] (PMID 29673861)
- alpha-cyano-(3,4-dihydroxy)-N-benzylcinnamide affects the reaction [Cocaine results in increased cleavage of CASP3 protein] (PMID 29673861)
- alpha-cyano-(3,4-dihydroxy)-N-benzylcinnamide inhibits the reaction [Cyclosporine results in increased expression of CCL2 mRNA] (PMID 23958496)
- alpha-cyano-(3,4-dihydroxy)-N-benzylcinnamide inhibits the reaction [Cyclosporine results in increased expression of CCL2 protein] (PMID 23958496)
- alpha-cyano-(3,4-dihydroxy)-N-benzylcinnamide inhibits the reaction [lipopolysaccharide, Escherichia coli O111 B4 results in increased secretion of CCL2 protein] (PMID 21426947)
- alpha-cyano-(3,4-dihydroxy)-N-benzylcinnamide inhibits the reaction [Lipopolysaccharides results in increased expression of CCL2 mRNA] (PMID 22225513)
- alpha-cyano-(3,4-dihydroxy)-N-benzylcinnamide inhibits the reaction [Tacrolimus results in increased expression of CCL2 mRNA] (PMID 23958496)
- alpha-cyano-(3,4-dihydroxy)-N-benzylcinnamide inhibits the reaction [Tacrolimus results in increased expression of CCL2 protein] (PMID 23958496)
- alpha-cyano-(3,4-dihydroxy)-N-benzylcinnamide inhibits the reaction [Cyclosporine results in increased expression of CCL5 mRNA] (PMID 23958496)
- alpha-cyano-(3,4-dihydroxy)-N-benzylcinnamide inhibits the reaction [Lipopolysaccharides results in increased expression of CCL5 mRNA] (PMID 22225513)
- alpha-cyano-(3,4-dihydroxy)-N-benzylcinnamide inhibits the reaction [Tacrolimus results in increased expression of CCL5 mRNA] (PMID 23958496)
- alpha-cyano-(3,4-dihydroxy)-N-benzylcinnamide inhibits the reaction [Lipopolysaccharides results in increased expression of CCL9 mRNA] (PMID 22225513)
- alpha-cyano-(3,4-dihydroxy)-N-benzylcinnamide inhibits the reaction [monobutyl phthalate results in increased expression of CTNNB1 protein] (PMID 35278568)
- alpha-cyano-(3,4-dihydroxy)-N-benzylcinnamide inhibits the reaction [monobutyl phthalate results in increased expression of CTNND1 protein] (PMID 35278568)
- alpha-cyano-(3,4-dihydroxy)-N-benzylcinnamide inhibits the reaction [Capecitabine metabolite results in increased expression of CXCL8 mRNA] (PMID 35147423)
- alpha-cyano-(3,4-dihydroxy)-N-benzylcinnamide inhibits the reaction [EGF protein results in increased phosphorylation of EGFR protein] (PMID 18995957)
- alpha-cyano-(3,4-dihydroxy)-N-benzylcinnamide inhibits the reaction [TGFB1 protein results in increased expression of FN1 protein] (PMID 30658076)
- alpha-cyano-(3,4-dihydroxy)-N-benzylcinnamide inhibits the reaction [cordycepin results in increased expression of FUT4 protein] (PMID 32042022)
- alpha-cyano-(3,4-dihydroxy)-N-benzylcinnamide inhibits the reaction [Dibutyl Phthalate results in increased expression of GFAP protein] (PMID 35278568)
- alpha-cyano-(3,4-dihydroxy)-N-benzylcinnamide inhibits the reaction [lipopolysaccharide, E coli O55-B5 affects the localization of HMGB1 protein] (PMID 25651848)
- alpha-cyano-(3,4-dihydroxy)-N-benzylcinnamide inhibits the reaction [IFNG protein results in increased abundance of Nitric Oxide] (PMID 12847270)
- alpha-cyano-(3,4-dihydroxy)-N-benzylcinnamide inhibits the reaction [deoxynivalenol promotes the reaction [IL10 protein results in increased expression of IL1B mRNA]] (PMID 38432439)
- alpha-cyano-(3,4-dihydroxy)-N-benzylcinnamide inhibits the reaction [deoxynivalenol promotes the reaction [IL10 protein results in increased expression of TNF mRNA]] (PMID 38432439)
- alpha-cyano-(3,4-dihydroxy)-N-benzylcinnamide inhibits the reaction [deoxynivalenol promotes the reaction [IL10 protein results in increased phosphorylation of JAK2 mRNA]] (PMID 38432439)
- alpha-cyano-(3,4-dihydroxy)-N-benzylcinnamide inhibits the reaction [deoxynivalenol promotes the reaction [IL10 protein results in increased phosphorylation of JAK2 protein]] (PMID 38432439)
- alpha-cyano-(3,4-dihydroxy)-N-benzylcinnamide inhibits the reaction [deoxynivalenol promotes the reaction [IL10 protein results in increased phosphorylation of STAT3 mRNA]] (PMID 38432439)
- alpha-cyano-(3,4-dihydroxy)-N-benzylcinnamide inhibits the reaction [deoxynivalenol promotes the reaction [IL10 protein results in increased phosphorylation of STAT3 protein]] (PMID 38432439)
- alpha-cyano-(3,4-dihydroxy)-N-benzylcinnamide inhibits the reaction [deoxynivalenol results in increased expression of IL1B mRNA] (PMID 22454431)
- alpha-cyano-(3,4-dihydroxy)-N-benzylcinnamide inhibits the reaction [lipopolysaccharide, Escherichia coli O111 B4 results in increased secretion of IL1B protein] (PMID 21426947)
- alpha-cyano-(3,4-dihydroxy)-N-benzylcinnamide inhibits the reaction [Phosphatidic Acids results in increased secretion of IL1B protein] (PMID 16354768)
- alpha-cyano-(3,4-dihydroxy)-N-benzylcinnamide inhibits the reaction [T-2 Toxin results in increased expression of IL1B mRNA] (PMID 22454431)
- alpha-cyano-(3,4-dihydroxy)-N-benzylcinnamide affects the reaction [IL6 protein affects the reaction [Cocaine results in increased phosphorylation of JAK2 protein]] (PMID 29673861)
- alpha-cyano-(3,4-dihydroxy)-N-benzylcinnamide affects the reaction [IL6 protein affects the reaction [Cocaine results in increased phosphorylation of STAT3 protein]] (PMID 29673861)
- alpha-cyano-(3,4-dihydroxy)-N-benzylcinnamide inhibits the reaction [Capecitabine metabolite results in increased expression of IL6 mRNA] (PMID 35147423)
- alpha-cyano-(3,4-dihydroxy)-N-benzylcinnamide inhibits the reaction [deoxynivalenol results in increased expression of IL6 mRNA] (PMID 22454431)
- alpha-cyano-(3,4-dihydroxy)-N-benzylcinnamide inhibits the reaction [IL6 protein results in increased phosphorylation of STAT3 protein] (PMID 20224768)
- alpha-cyano-(3,4-dihydroxy)-N-benzylcinnamide inhibits the reaction [lipopolysaccharide, Escherichia coli O111 B4 results in increased secretion of IL6 protein] (PMID 21426947)
- alpha-cyano-(3,4-dihydroxy)-N-benzylcinnamide inhibits the reaction [Phosphatidic Acids results in increased secretion of IL6 protein] (PMID 16354768)
- alpha-cyano-(3,4-dihydroxy)-N-benzylcinnamide inhibits the reaction [T-2 Toxin results in increased expression of IL6 mRNA] (PMID 22454431)
- alpha-cyano-(3,4-dihydroxy)-N-benzylcinnamide inhibits the reaction [4,4'-bisphenol F results in increased phosphorylation of JAK2 protein] (PMID 32044397)
- alpha-cyano-(3,4-dihydroxy)-N-benzylcinnamide inhibits the reaction [Cocaine results in increased phosphorylation of JAK2 protein] (PMID 29673861)
- alpha-cyano-(3,4-dihydroxy)-N-benzylcinnamide inhibits the reaction [cordycepin results in increased phosphorylation of JAK2 protein] (PMID 32042022)
- alpha-cyano-(3,4-dihydroxy)-N-benzylcinnamide inhibits the reaction [deoxynivalenol results in increased expression of JAK2 mRNA] (PMID 22454431)
- alpha-cyano-(3,4-dihydroxy)-N-benzylcinnamide inhibits the reaction [LEP protein results in increased phosphorylation of JAK2 protein] (PMID 31881177)
- alpha-cyano-(3,4-dihydroxy)-N-benzylcinnamide inhibits the reaction [monobutyl phthalate results in increased phosphorylation of JAK2 protein] (PMID 35278568)
- alpha-cyano-(3,4-dihydroxy)-N-benzylcinnamide inhibits the reaction [T-2 Toxin results in increased expression of JAK2 mRNA] (PMID 22454431)
- [Resveratrol co-treated with alpha-cyano-(3,4-dihydroxy)-N-benzylcinnamide] inhibits the reaction [LEP protein results in increased phosphorylation of JAK2 protein] (PMID 31881177)
- alpha-cyano-(3,4-dihydroxy)-N-benzylcinnamide affects the reaction [LEP protein affects the secretion of Testosterone] (PMID 24502529)
- alpha-cyano-(3,4-dihydroxy)-N-benzylcinnamide inhibits the reaction [LEP protein results in increased expression of MMP13 protein] (PMID 31881177)
- alpha-cyano-(3,4-dihydroxy)-N-benzylcinnamide inhibits the reaction [LEP protein results in increased expression of SOCS3 protein] (PMID 31881177)
- alpha-cyano-(3,4-dihydroxy)-N-benzylcinnamide inhibits the reaction [LEP protein results in increased phosphorylation of STAT3 protein] (PMID 31881177)
- alpha-cyano-(3,4-dihydroxy)-N-benzylcinnamide inhibits the reaction [LEP protein results in increased transport of Calcium] (PMID 20107083)
- alpha-cyano-(3,4-dihydroxy)-N-benzylcinnamide promotes the reaction [Resveratrol inhibits the reaction [LEP protein results in increased expression of MMP13 protein]] (PMID 31881177)
- [Resveratrol co-treated with alpha-cyano-(3,4-dihydroxy)-N-benzylcinnamide] inhibits the reaction [LEP protein results in increased expression of SOCS3 protein] (PMID 31881177)
- Resveratrol promotes the reaction [alpha-cyano-(3,4-dihydroxy)-N-benzylcinnamide inhibits the reaction [LEP protein results in increased phosphorylation of STAT3 protein]] (PMID 31881177)
- alpha-cyano-(3,4-dihydroxy)-N-benzylcinnamide inhibits the reaction [cordycepin results in increased expression of LIF mRNA] (PMID 32042022)
- alpha-cyano-(3,4-dihydroxy)-N-benzylcinnamide promotes the reaction [sodium arsenite results in increased expression of MAP1LC3A protein modified form] (PMID 20008137)
- alpha-cyano-(3,4-dihydroxy)-N-benzylcinnamide promotes the reaction [sodium arsenite results in increased phosphorylation of MAPK1 protein] (PMID 20008137)
- alpha-cyano-(3,4-dihydroxy)-N-benzylcinnamide promotes the reaction [sodium arsenite results in increased phosphorylation of MAPK3 protein] (PMID 20008137)
- alpha-cyano-(3,4-dihydroxy)-N-benzylcinnamide inhibits the reaction [cordycepin results in increased expression of NANOG protein] (PMID 32042022)
- alpha-cyano-(3,4-dihydroxy)-N-benzylcinnamide inhibits the reaction [4,4'-bisphenol F results in increased expression of NOS2 mRNA] (PMID 32044397)
- alpha-cyano-(3,4-dihydroxy)-N-benzylcinnamide inhibits the reaction [4,4'-bisphenol F results in increased expression of NOS2 protein] (PMID 32044397)
- alpha-cyano-(3,4-dihydroxy)-N-benzylcinnamide inhibits the reaction [Lipopolysaccharides results in decreased expression of NOS2 protein] (PMID 23236370)
- alpha-cyano-(3,4-dihydroxy)-N-benzylcinnamide inhibits the reaction [Lipopolysaccharides results in increased expression of NOS2 mRNA] (PMID 18039960)
- alpha-cyano-(3,4-dihydroxy)-N-benzylcinnamide inhibits the reaction [PRL protein results in increased expression of SLC30A2 mRNA] (PMID 19494234)
- alpha-cyano-(3,4-dihydroxy)-N-benzylcinnamide inhibits the reaction [4,4'-bisphenol F results in increased expression of PTGS2 mRNA] (PMID 32044397)
- alpha-cyano-(3,4-dihydroxy)-N-benzylcinnamide inhibits the reaction [4,4'-bisphenol F results in increased expression of PTGS2 protein] (PMID 32044397)
- alpha-cyano-(3,4-dihydroxy)-N-benzylcinnamide inhibits the reaction [Cyclosporine affects the localization of RELA protein] (PMID 23958496)
- alpha-cyano-(3,4-dihydroxy)-N-benzylcinnamide inhibits the reaction [4,4'-bisphenol F results in increased expression of SOCS3 mRNA] (PMID 32044397)
- alpha-cyano-(3,4-dihydroxy)-N-benzylcinnamide inhibits the reaction [4,4'-bisphenol F results in increased expression of SOCS3 protein] (PMID 32044397)
- [alpha-cyano-(3,4-dihydroxy)-N-benzylcinnamide results in decreased activity of STAT3 protein] which results in decreased expression of SOD2 protein (PMID 21940958)
- alpha-cyano-(3,4-dihydroxy)-N-benzylcinnamide inhibits the reaction [deoxynivalenol results in increased expression of STAT1 mRNA] (PMID 22454431)
- alpha-cyano-(3,4-dihydroxy)-N-benzylcinnamide inhibits the reaction [deoxynivalenol results in increased phosphorylation of STAT1 protein] (PMID 22454431)
- alpha-cyano-(3,4-dihydroxy)-N-benzylcinnamide inhibits the reaction [Lipopolysaccharides affects the localization of and results in increased activity of STAT1 protein] (PMID 18039960)
- alpha-cyano-(3,4-dihydroxy)-N-benzylcinnamide inhibits the reaction [Lipopolysaccharides results in increased phosphorylation of STAT1 protein] (PMID 23236370)
- alpha-cyano-(3,4-dihydroxy)-N-benzylcinnamide inhibits the reaction [T-2 Toxin results in increased expression of STAT1 mRNA] (PMID 22454431)
- alpha-cyano-(3,4-dihydroxy)-N-benzylcinnamide inhibits the reaction [T-2 Toxin results in increased phosphorylation of STAT1 protein] (PMID 22454431)
- alpha-cyano-(3,4-dihydroxy)-N-benzylcinnamide inhibits the reaction [4,4'-bisphenol F results in increased phosphorylation of STAT3 protein] (PMID 32044397)
- alpha-cyano-(3,4-dihydroxy)-N-benzylcinnamide inhibits the reaction [Cocaine results in increased phosphorylation of STAT3 protein] (PMID 29673861)
- alpha-cyano-(3,4-dihydroxy)-N-benzylcinnamide inhibits the reaction [cordycepin results in increased phosphorylation of STAT3 protein] (PMID 32042022)
- alpha-cyano-(3,4-dihydroxy)-N-benzylcinnamide inhibits the reaction [Cyclosporine results in increased phosphorylation of STAT3 protein] (PMID 22155090)
- alpha-cyano-(3,4-dihydroxy)-N-benzylcinnamide inhibits the reaction [deoxynivalenol results in increased expression of STAT3 mRNA] (PMID 22454431)
- alpha-cyano-(3,4-dihydroxy)-N-benzylcinnamide inhibits the reaction [deoxynivalenol results in increased phosphorylation of STAT3 protein] (PMID 22454431)
- alpha-cyano-(3,4-dihydroxy)-N-benzylcinnamide inhibits the reaction [monobutyl phthalate results in increased phosphorylation of STAT3 protein] (PMID 35278568)
- alpha-cyano-(3,4-dihydroxy)-N-benzylcinnamide inhibits the reaction [sodium arsenite results in increased phosphorylation of STAT3 protein] (PMID 20008137)
- alpha-cyano-(3,4-dihydroxy)-N-benzylcinnamide inhibits the reaction [T-2 Toxin results in increased expression of STAT3 mRNA] (PMID 22454431)
- alpha-cyano-(3,4-dihydroxy)-N-benzylcinnamide inhibits the reaction [T-2 Toxin results in increased phosphorylation of STAT3 protein] (PMID 22454431)
- alpha-cyano-(3,4-dihydroxy)-N-benzylcinnamide inhibits the reaction [TGFB1 protein results in increased phosphorylation of STAT3 protein] (PMID 30658076)
- alpha-cyano-(3,4-dihydroxy)-N-benzylcinnamide inhibits the reaction [TGFB1 protein results in increased expression of VIM protein] (PMID 30658076)
- alpha-cyano-(3,4-dihydroxy)-N-benzylcinnamide inhibits the reaction [deoxynivalenol results in increased expression of TNF mRNA] (PMID 22454431)
- alpha-cyano-(3,4-dihydroxy)-N-benzylcinnamide inhibits the reaction [T-2 Toxin results in increased expression of TNF mRNA] (PMID 22454431)

Effects on cell and tissue processes:
- alpha-cyano-(3,4-dihydroxy)-N-benzylcinnamide results in decreased cell population proliferation, in Osteoblasts, Cell Line (PMID 18957057)
- alpha-cyano-(3,4-dihydroxy)-N-benzylcinnamide inhibits the reaction [TGFB1 protein results in increased fibroblast activation], in NIH 3T3 Cells (PMID 30658076)
- alpha-cyano-(3,4-dihydroxy)-N-benzylcinnamide inhibits the reaction [4,4'-bisphenol F results in increased macrophage activation involved in immune response], in RAW 264.7 Cells (PMID 32044397)
- alpha-cyano-(3,4-dihydroxy)-N-benzylcinnamide inhibits the reaction [[4,4'-bisphenol F results in increased macrophage activation involved in immune response] which results in increased expression of ITGAX protein], in RAW 264.7 Cells (PMID 32044397)
- alpha-cyano-(3,4-dihydroxy)-N-benzylcinnamide inhibits the reaction [monobutyl phthalate results in increased positive regulation of cell cycle G1/S phase transition], in Brain, Cerebellum, Astrocytes, Cell Line (PMID 35278568)
- alpha-cyano-(3,4-dihydroxy)-N-benzylcinnamide inhibits the reaction [deoxynivalenol promotes the reaction [IL10 protein results in increased positive regulation of cell migration]], in Macrophages, Cell Line, Tumor (PMID 38432439)
- alpha-cyano-(3,4-dihydroxy)-N-benzylcinnamide inhibits the reaction [TGFB1 protein results in increased positive regulation of collagen biosynthetic process], in NIH 3T3 Cells (PMID 30658076)
- alpha-cyano-(3,4-dihydroxy)-N-benzylcinnamide inhibits the reaction [deoxynivalenol promotes the reaction [IL10 protein results in increased positive regulation of phagocytosis]], in Macrophages, Cell Line, Tumor (PMID 38432439)
